PLB1 (SGD:S000004610)
Organism: Saccharomyces cerevisiae S288C
Type: Gene Ontology causal activity model

Annotated activities:
- PLB1 acts in phosphatidylcholine acyl-chain remodeling [mutant phenotype: PMID 23501167]
- PLB1 acts in glycerophospholipid metabolic process [mutant phenotype: PMID 8051052]
- PLB1 has phosphatidylcholine lysophospholipase A1 activity [mutant phenotype: PMID 8051052]
Other statements:
- PLB1 (located in cell periphery) [high throughput direct assay: PMID 26928762]
- PLB1 (located in endoplasmic reticulum) [direct assay: PMID 25258318]
- PLB1 (located in periplasmic space) [direct assay: PMID 8051052]
- PLB1 (located in plasma membrane) [high throughput direct assay: PMID 16622836]